alpha-D-GalNAc-(1->3)-alpha-D-GalNAc-diphospho-ditrans,octacis-undecaprenol
KEGG compound C20621

Properties
  Formula: C71H118N2O17P2
  Exact mass: 1332.7906
  Mol weight: 1333.6473

Reactions
  UDP-N-acetyl-D-galactosamine + N-Acetyl-alpha-D-galactosaminyl-diphospho-ditrans,octacis-undecaprenol <=> UDP + alpha-D-GalNAc-(1->3)-alpha-D-GalNAc-diphospho-ditrans,octacis-undecaprenol (R10435, EC 2.4.1.306)
  UDP-alpha-D-galactose + alpha-D-GalNAc-(1->3)-alpha-D-GalNAc-diphospho-ditrans,octacis-undecaprenol <=> UDP + beta-D-Gal-(1->3)-alpha-D-GalNAc-(1->3)-alpha-D-GalNAc-diphospho-ditrans,octacis-undecaprenol (R10436, EC 2.4.1.122)

Cross-references
  PubChem: 172232345
